iECSE_1348: Transport, Inner Membrane (part 1 of 3)
Organism: Escherichia coli SE11
332 reactions and 246 genes.

1. (R)-Propane-1,2-diol facilitated transport (periplasm) (12PPDRtpp)
   (R)-Propane-1,2-diol [periplasm] <-> (R)-Propane-1,2-diol [cytosol]
   MetaNetX MNXR94683

2. (S)-Propane-1,2-diol facilitated transport (periplasm) (12PPDStpp)
   (S)-Propane-1,2-diol [periplasm] <-> (S)-Propane-1,2-diol [cytosol]
   MetaNetX MNXR94684

3. 1,4-alpha-D-glucan transport via ABC system (periplasm) (14GLUCANabcpp)
   1,4-alpha-D-glucan [periplasm] + ATP [cytosol] + H2O [cytosol] -> 1,4-alpha-D-glucan [cytosol] + ADP [cytosol] + H+ [cytosol] + Phosphate [cytosol]
   Genes: ECSE_4325 and ECSE_4324 and ECSE_4323 and ECSE_4326
   MetaNetX MNXR94693

4. 2,3-diaminopropionate transport in via proton symport (23DAPPAt2pp)
   2,3-diaminopropionate [periplasm] + H+ [periplasm] -> 2,3-diaminopropionate [cytosol] + H+ [cytosol]
   MetaNetX MNXR94727

5. 2-Acyl-sn-glycero-3-phosphatidate (n-C12:0) transporter via facilitated diffusion (periplasm) (2AGPA120tipp)
   2-dodecanoyl-sn-glycerol 3-phosphate [periplasm] -> 2-dodecanoyl-sn-glycerol 3-phosphate [cytosol]
   Genes: ECSE_3092
   MetaNetX MNXR94743

6. 2-Acyl-sn-glycero-3-phosphatidate (n-C14:0) transporter via facilitated diffusion (periplasm) (2AGPA140tipp)
   2-tetradecanoyl-sn-glycerol 3-phosphate [periplasm] -> 2-tetradecanoyl-sn-glycerol 3-phosphate [cytosol]
   Genes: ECSE_3092
   MetaNetX MNXR94744

7. 2-Acyl-sn-glycero-3-phosphatidate (n-C14:1) transporter via facilitated diffusion (periplasm) (2AGPA141tipp)
   2-tetradec-7-enoyl-sn-glycerol 3-phosphate [periplasm] -> 2-tetradec-7-enoyl-sn-glycerol 3-phosphate [cytosol]
   Genes: ECSE_3092
   MetaNetX MNXR94745

8. 2-Acyl-sn-glycero-3-phosphatidate (n-C16:0) transporter via facilitated diffusion (periplasm) (2AGPA160tipp)
   2-hexadecanoyl-sn-glycerol 3-phosphate [periplasm] -> 2-hexadecanoyl-sn-glycerol 3-phosphate [cytosol]
   Genes: ECSE_3092
   MetaNetX MNXR94746

9. 2-Acyl-sn-glycero-3-phosphatidate (n-C16:1) transporter via facilitated diffusion (periplasm) (2AGPA161tipp)
   2-hexadec-9-enoyl-sn-glycerol 3-phosphate [periplasm] -> 2-hexadec-9-enoyl-sn-glycerol 3-phosphate [cytosol]
   Genes: ECSE_3092
   MetaNetX MNXR94747

10. 2-Acyl-sn-glycero-3-phosphatidate (n-C18:0) transporter via facilitated diffusion (periplasm) (2AGPA180tipp)
   2-octadecanoyl-sn-glycerol 3-phosphate [periplasm] -> 2-octadecanoyl-sn-glycerol 3-phosphate [cytosol]
   Genes: ECSE_3092
   MetaNetX MNXR94748

11. 2-Acyl-sn-glycero-3-phosphatidate (n-C18:1) transporter via facilitated diffusion (periplasm) (2AGPA181tipp)
   2-octadec-11-enoyl-sn-glycerol 3-phosphate [periplasm] -> 2-octadec-11-enoyl-sn-glycerol 3-phosphate [cytosol]
   Genes: ECSE_3092
   MetaNetX MNXR94749

12. 2-Acyl-sn-glycero-3-phosphoethanolamine (n-C12:0) transporter via facilitated diffusion (periplasm) (2AGPE120tipp)
   2-Acyl-sn-glycero-3-phosphoethanolamine (n-C12:0) [periplasm] -> 2-Acyl-sn-glycero-3-phosphoethanolamine (n-C12:0) [cytosol]
   Genes: ECSE_3092
   MetaNetX MNXR94750

13. 2-Acyl-sn-glycero-3-phosphoethanolamine (n-C14:0) transporter via facilitated diffusion (periplasm) (2AGPE140tipp)
   2-Acyl-sn-glycero-3-phosphoethanolamine (n-C14:0) [periplasm] -> 2-Acyl-sn-glycero-3-phosphoethanolamine (n-C14:0) [cytosol]
   Genes: ECSE_3092
   MetaNetX MNXR94751

14. 2-Acyl-sn-glycero-3-phosphoethanolamine (n-C14:1) transporter via facilitated diffusion (periplasm) (2AGPE141tipp)
   2-Acyl-sn-glycero-3-phosphoethanolamine (n-C14:1) [periplasm] -> 2-Acyl-sn-glycero-3-phosphoethanolamine (n-C14:1) [cytosol]
   Genes: ECSE_3092
   MetaNetX MNXR94752

15. 2-Acyl-sn-glycero-3-phosphoethanolamine (n-C16:0) transporter via facilitated diffusion (periplasm) (2AGPE160tipp)
   2-Acyl-sn-glycero-3-phosphoethanolamine (n-C16:0) [periplasm] -> 2-Acyl-sn-glycero-3-phosphoethanolamine (n-C16:0) [cytosol]
   Genes: ECSE_3092
   MetaNetX MNXR94753

16. 2-Acyl-sn-glycero-3-phosphoethanolamine (n-C16:1) transporter via facilitated diffusion (periplasm) (2AGPE161tipp)
   2-Acyl-sn-glycero-3-phosphoethanolamine (n-C16:1) [periplasm] -> 2-Acyl-sn-glycero-3-phosphoethanolamine (n-C16:1) [cytosol]
   Genes: ECSE_3092
   MetaNetX MNXR94754

17. 2-Acyl-sn-glycero-3-phosphoethanolamine (n-C18:0) transporter via facilitated diffusion (periplasm) (2AGPE180tipp)
   2-Acyl-sn-glycero-3-phosphoethanolamine (n-C18:0) [periplasm] -> 2-Acyl-sn-glycero-3-phosphoethanolamine (n-C18:0) [cytosol]
   Genes: ECSE_3092
   MetaNetX MNXR94755

18. 2-Acyl-sn-glycero-3-phosphoethanolamine (n-C18:1) transporter via facilitated diffusion (periplasm) (2AGPE181tipp)
   2-Acyl-sn-glycero-3-phosphoethanolamine (n-C18:1) [periplasm] -> 2-Acyl-sn-glycero-3-phosphoethanolamine (n-C18:1) [cytosol]
   Genes: ECSE_3092
   MetaNetX MNXR94756

19. 2-Acyl-sn-glycero-3-phosphoglycerol (n-C12:0) transporter via facilitated diffusion (periplasm) (2AGPG120tipp)
   2-Acyl-sn-glycero-3-phosphoglycerol (n-C12:0) [periplasm] -> 2-Acyl-sn-glycero-3-phosphoglycerol (n-C12:0) [cytosol]
   Genes: ECSE_3092
   MetaNetX MNXR94764

20. 2-Acyl-sn-glycero-3-phosphoglycerol (n-C14:0) transporter via facilitated diffusion (periplasm) (2AGPG140tipp)
   2-Acyl-sn-glycero-3-phosphoglycerol (n-C14:0) [periplasm] -> 2-Acyl-sn-glycero-3-phosphoglycerol (n-C14:0) [cytosol]
   Genes: ECSE_3092
   MetaNetX MNXR94765

21. 2-Acyl-sn-glycero-3-phosphoglycerol (n-C14:1) transporter via facilitated diffusion (periplasm) (2AGPG141tipp)
   2-Acyl-sn-glycero-3-phosphoglycerol (n-C14:1) [periplasm] -> 2-Acyl-sn-glycero-3-phosphoglycerol (n-C14:1) [cytosol]
   Genes: ECSE_3092
   MetaNetX MNXR94766

22. 2-Acyl-sn-glycero-3-phosphoglycerol (n-C16:0) transporter via facilitated diffusion (periplasm) (2AGPG160tipp)
   2-Acyl-sn-glycero-3-phosphoglycerol (n-C16:0) [periplasm] -> 2-Acyl-sn-glycero-3-phosphoglycerol (n-C16:0) [cytosol]
   Genes: ECSE_3092
   MetaNetX MNXR94767

23. 2-Acyl-sn-glycero-3-phosphoglycerol (n-C16:1) transporter via facilitated diffusion (periplasm) (2AGPG161tipp)
   2-Acyl-sn-glycero-3-phosphoglycerol (n-C16:1) [periplasm] -> 2-Acyl-sn-glycero-3-phosphoglycerol (n-C16:1) [cytosol]
   Genes: ECSE_3092
   MetaNetX MNXR94768

24. 2-Acyl-sn-glycero-3-phosphoglycerol (n-C18:0) transporter via facilitated diffusion (periplasm) (2AGPG180tipp)
   2-Acyl-sn-glycero-3-phosphoglycerol (n-C18:0) [periplasm] -> 2-Acyl-sn-glycero-3-phosphoglycerol (n-C18:0) [cytosol]
   Genes: ECSE_3092
   MetaNetX MNXR94769

25. 2-Acyl-sn-glycero-3-phosphoglycerol (n-C18:1) transporter via facilitated diffusion (periplasm) (2AGPG181tipp)
   2-Acyl-sn-glycero-3-phosphoglycerol (n-C18:1) [periplasm] -> 2-Acyl-sn-glycero-3-phosphoglycerol (n-C18:1) [cytosol]
   Genes: ECSE_3092
   MetaNetX MNXR94770

26. 1,2 diacylglycerol transport via flipping (periplasm to cytoplasm, n-C12:0) (12DGR120tipp)
   1,2-Diacyl-sn-glycerol (didodecanoyl, n-C12:0) [periplasm] -> 1,2-Diacyl-sn-glycerol (didodecanoyl, n-C12:0) [cytosol]
   MetaNetX MNXR94675

27. 1,2 diacylglycerol transport via flipping (periplasm to cytoplasm, n-C14:0) (12DGR140tipp)
   1,2-Diacyl-sn-glycerol (ditetradecanoyl, n-C14:0) [periplasm] -> 1,2-Diacyl-sn-glycerol (ditetradecanoyl, n-C14:0) [cytosol]
   MetaNetX MNXR94676

28. 1,2 diacylglycerol transport via flipping (periplasm to cytoplasm, n-C14:1) (12DGR141tipp)
   1,2-Diacyl-sn-glycerol (ditetradec-7-enoyl, n-C14:1) [periplasm] -> 1,2-Diacyl-sn-glycerol (ditetradec-7-enoyl, n-C14:1) [cytosol]
   MetaNetX MNXR94677

29. 1,2 diacylglycerol transport via flipping (periplasm to cytoplasm, n-C16:0) (12DGR160tipp)
   1,2-Diacyl-sn-glycerol (dihexadecanoyl, n-C16:0) [periplasm] -> 1,2-Diacyl-sn-glycerol (dihexadecanoyl, n-C16:0) [cytosol]
   MetaNetX MNXR94678

30. 1,2 diacylglycerol transport via flipping (periplasm to cytoplasm, n-C16:1) (12DGR161tipp)
   1,2-Diacyl-sn-glycerol (dihexadec-9-enoyl, n-C16:1) [periplasm] -> 1,2-Diacyl-sn-glycerol (dihexadec-9-enoyl, n-C16:1) [cytosol]
   MetaNetX MNXR94679

31. 1,2 diacylglycerol transport via flipping (periplasm to cytoplasm, n-C18:0) (12DGR180tipp)
   1,2-Diacyl-sn-glycerol (dioctadecanoyl, n-C18:0) [periplasm] -> 1,2-Diacyl-sn-glycerol (dioctadecanoyl, n-C18:0) [cytosol]
   MetaNetX MNXR94680

32. 1,2 diacylglycerol transport via flipping (periplasm to cytoplasm, n-C18:1) (12DGR181tipp)
   1,2-Diacyl-sn-glycerol (dioctadec-11-enoyl, n-C18:1) [periplasm] -> 1,2-Diacyl-sn-glycerol (dioctadec-11-enoyl, n-C18:1) [cytosol]
   MetaNetX MNXR94681

33. 5-Methylthio-D-ribose transport via proton symport (periplasm) (5MTRtpp)
   5-Methylthio-D-ribose [cytosol] + H+ [cytosol] -> 5-Methylthio-D-ribose [periplasm] + H+ [periplasm]
   MetaNetX MNXR95090

34. 3-hydroxypropionate transport via proton symport (periplasm) (3HPPtpp)
   3-Hydroxypropanoate [cytosol] + H+ [cytosol] -> 3-Hydroxypropanoate [periplasm] + H+ [periplasm]
   MetaNetX MNXR94905

35. Acetaldehyde reversible transport (periplasm) (ACALDtpp)
   Acetaldehyde [periplasm] <-> Acetaldehyde [cytosol]
   Genes: none (spontaneous)
   MetaNetX MNXR95212

36. N-Acetyl-D-glucosamine transport via PEP:Pyr PTS  (periplasm) (ACGAptspp)
   N-Acetyl-D-glucosamine [periplasm] + Phosphoenolpyruvate [cytosol] -> N-Acetyl-D-glucosamine 6-phosphate [cytosol] + Pyruvate [cytosol]
   Genes: (ECSE_2708 and ECSE_1165 and ECSE_2706 and ECSE_2707) or (ECSE_0740 and ECSE_2706 and ECSE_2707)
   MetaNetX MNXR95253

37. Pyruvate reversible transport via proton symport (periplasm) (PYRt2rpp)
   H+ [periplasm] + Pyruvate [periplasm] <-> H+ [cytosol] + Pyruvate [cytosol]
   MetaNetX MNXR103385

38. N-acetyl-D-mannosamine transport via PTS  (periplasm) (ACMANAptspp)
   N-Acetyl-D-mannosamine [periplasm] + Phosphoenolpyruvate [cytosol] -> N-Acetyl-D-mannosamine 6-phosphate [cytosol] + Pyruvate [cytosol]
   Genes: ECSE_1991 and ECSE_1992 and ECSE_1993 and ECSE_2706 and ECSE_2707
   MetaNetX MNXR95275

39. N-acetylmuramate transport via PEP:Pyr PTS (periplasm) (ACMUMptspp)
   N-Acetylmuramate [periplasm] + Phosphoenolpyruvate [cytosol] -> N-acetylmuramate 6-phosphate [cytosol] + Pyruvate [cytosol]
   Genes: ECSE_2708 and ECSE_2719 and ECSE_2706 and ECSE_2707
   MetaNetX MNXR95278

40. N-acetylneuraminate proton symport (periplasm) (ACNAMt2pp)
   N-Acetylneuraminate [periplasm] + H+ [periplasm] -> N-Acetylneuraminate [cytosol] + H+ [cytosol]
   Genes: ECSE_3503
   Rhea 28990, 28989; MetaNetX MNXR95291

41. O-Acetyl-L-serine export via facilitated transport (ACSERtpp)
   O-Acetyl-L-serine [cytosol] -> O-Acetyl-L-serine [periplasm]
   Genes: ECSE_2867 or ECSE_1629
   Rhea 29659, 29660; MetaNetX MNXR95416

42. Acetate reversible transport via proton symport (periplasm) (ACt2rpp)
   Acetate [periplasm] + H+ [periplasm] <-> Acetate [cytosol] + H+ [cytosol]
   MetaNetX MNXR95429

43. Na+/Acetate symport (periplasm) (ACt4pp)
   Acetate [periplasm] + Sodium [periplasm] -> Acetate [cytosol] + Sodium [cytosol]
   Genes: ECSE_4362
   MetaNetX MNXR95430

44. Adenine transport via proton symport (reversible) (periplasm) (ADEt2rpp)
   Adenine [periplasm] + H+ [periplasm] <-> Adenine [cytosol] + H+ [cytosol]
   Genes: ECSE_3937 or ECSE_3948
   Rhea 28722, 28720; MetaNetX MNXR95446

45. 2-oxoglutarate reversible transport via symport (periplasm) (AKGt2rpp)
   2-Oxoglutarate [periplasm] + H+ [periplasm] <-> 2-Oxoglutarate [cytosol] + H+ [cytosol]
   Genes: ECSE_2876
   Rhea 29011, 29013; MetaNetX MNXR95661

46. D-alanyl-D-alanine (DalaDala) transport via ABC system (periplasm) (ALAALAabcpp)
   D-Alanyl-D-alanine [periplasm] + ATP [cytosol] + H2O [cytosol] -> ADP [cytosol] + D-Alanyl-D-alanine [cytosol] + H+ [cytosol] + Phosphate [cytosol]
   Genes: (ECSE_1577 and ECSE_1576 and ECSE_1575 and ECSE_1574 and ECSE_1573) or (ECSE_3817 and ECSE_3816 and ECSE_3815 and ECSE_3814 and ECSE_3813)
   MetaNetX MNXR95677

47. Adenosine transport in via proton symport (periplasm) (ADNt2pp_copy1)
   Adenosine [periplasm] + H+ [periplasm] -> Adenosine [cytosol] + H+ [cytosol]
   Genes: ECSE_3233 or ECSE_2689
   Rhea 29988, 29990; MetaNetX MNXR95461

48. Adenosine transport in via proton symport (periplasm) (ADNt2pp_copy2)
   Adenosine [periplasm] + H+ [periplasm] <-> Adenosine [cytosol] + H+ [cytosol]
   Genes: ECSE_2696
   Rhea 29988, 29990; MetaNetX MNXR95461

49. L-alanine transport via ABC system (periplasm) (ALAabcpp)
   L-Alanine [periplasm] + ATP [cytosol] + H2O [cytosol] -> ADP [cytosol] + L-Alanine [cytosol] + H+ [cytosol] + Phosphate [cytosol]
   Genes: ECSE_3720 and ECSE_3721 and ECSE_3723 and ECSE_3728 and ECSE_3722
   MetaNetX MNXR95703

50. L-alanine transport in via proton symport (periplasm) (ALAt2pp_copy2)
   L-Alanine [periplasm] + H+ [periplasm] <-> L-Alanine [cytosol] + H+ [cytosol]
   Rhea 29446, 29444; MetaNetX MNXR95704

51. Adenosylcobalamin transport via ABC system (periplasm) (ADOCBLabcpp)
   Adenosylcobalamin [periplasm] + ATP [cytosol] + H2O [cytosol] -> Adenosylcobalamin [cytosol] + ADP [cytosol] + H+ [cytosol] + Phosphate [cytosol]
   Genes: ECSE_1836 and ECSE_1834 and ECSE_0159
   MetaNetX MNXR95471

52. L-alanine transport in via proton symport (periplasm) (ALAt2pp_copy1)
   L-Alanine [periplasm] + H+ [periplasm] -> L-Alanine [cytosol] + H+ [cytosol]
   Genes: ECSE_4514
   Rhea 29446, 29444; MetaNetX MNXR95704

53. L-alanine transport in via sodium symport (periplasm) (ALAt4pp)
   L-Alanine [periplasm] + Sodium [periplasm] -> L-Alanine [cytosol] + Sodium [cytosol]
   Genes: ECSE_0007
   Rhea 29286, 29283; MetaNetX MNXR95692

54. Allantoin transport in via proton symport (periplasm) (ALLTNt2rpp)
   Allantoin [periplasm] + H+ [periplasm] <-> Allantoin [cytosol] + H+ [cytosol]
   Genes: ECSE_0536
   MetaNetX MNXR95770

55. D-allose transport via ABC system (periplasm) (ALLabcpp)
   D-Allose [periplasm] + ATP [cytosol] + H2O [cytosol] -> ADP [cytosol] + D-Allose [cytosol] + H+ [cytosol] + Phosphate [cytosol]
   Genes: ECSE_4385 and ECSE_4386 and ECSE_4384
   MetaNetX MNXR95775

56. Arbutin transport via PEP:Pyr PTS (periplasm) (ARBTptspp)
   Arbutin [periplasm] + Phosphoenolpyruvate [cytosol] -> Arbutin 6-phosphate [cytosol] + Pyruvate [cytosol]
   Genes: (ECSE_4008 and ECSE_2706 and ECSE_2707) or (ECSE_2963 and ECSE_2706 and ECSE_2707)
   Rhea 34944, 34945; MetaNetX MNXR95932

57. L-ascorbate transport via PEP:Pyr PTS (periplasm) (ASCBptspp)
   L-Ascorbate [periplasm] + Phosphoenolpyruvate [cytosol] -> L-ascorbate-6-phosphate [cytosol] + Pyruvate [cytosol]
   Genes: ECSE_2706 and ECSE_2707 and ECSE_4493 and ECSE_4492 and ECSE_4491
   MetaNetX MNXR138069

58. L-asparagine transport via ABC system (periplasm) (ASNabcpp)
   L-Asparagine [periplasm] + ATP [cytosol] + H2O [cytosol] -> ADP [cytosol] + L-Asparagine [cytosol] + H+ [cytosol] + Phosphate [cytosol]
   MetaNetX MNXR96065

59. L-asparagine reversible transport via proton symport (periplasm) (ASNt2rpp)
   L-Asparagine [periplasm] + H+ [periplasm] <-> L-Asparagine [cytosol] + H+ [cytosol]
   Genes: ECSE_1536
   MetaNetX MNXR96066

60. Arsenite efflux via ATP hydrolysis (periplasm) (ASO3t8pp), EC 3.6.3.16
   Arsenite [cytosol] + ATP [cytosol] + H2O [cytosol] -> ADP [cytosol] + Arsenite [periplasm] + H+ [cytosol] + Phosphate [cytosol]
   Genes: ECSE_3768
   Rhea 11351, 11348; MetaNetX MNXR96072

61. L-aspartate transport via ABC system (periplasm) (ASPabcpp), EC 3.6.3.21
   L-Aspartate [periplasm] + ATP [cytosol] + H2O [cytosol] -> ADP [cytosol] + L-Aspartate [cytosol] + H+ [cytosol] + Phosphate [cytosol]
   Genes: ECSE_0725 and ECSE_0724 and ECSE_0723 and ECSE_0722
   Rhea 29039, 29040; MetaNetX MNXR96103

62. L-aspartate transport in via proton symport (periplasm) (ASPt2pp_copy2)
   L-Aspartate [periplasm] + H+ [periplasm] <-> L-Aspartate [cytosol] + H+ [cytosol]
   MetaNetX MNXR96106

63. Aspartate transport via proton symport (2 H) (periplasm) (ASPt2_2pp)
   L-Aspartate [periplasm] + 2 H+ [periplasm] -> L-Aspartate [cytosol] + 2 H+ [cytosol]
   Genes: ECSE_3797
   Rhea 29288, 29289; MetaNetX MNXR96104

64. L-asparate transport via proton symport (3 H) (periplasm) (ASPt2_3pp)
   L-Aspartate [periplasm] + 3 H+ [periplasm] -> L-Aspartate [cytosol] + 3 H+ [cytosol]
   Genes: ECSE_4437 or ECSE_4421
   MetaNetX MNXR96105

65. L-aspartate transport in via proton symport (periplasm) (ASPt2pp_copy1)
   L-Aspartate [periplasm] + H+ [periplasm] -> L-Aspartate [cytosol] + H+ [cytosol]
   Genes: ECSE_4373
   MetaNetX MNXR96106

66. Aerobactin transport via ABC system (periplasm) (ARBTNabcpp)
   Aerobactin [periplasm] + ATP [cytosol] + H2O [cytosol] -> ADP [cytosol] + Aerobactin [cytosol] + H+ [cytosol] + Phosphate [cytosol]
   Genes: ECSE_0154 and ECSE_0152 and ECSE_0153
   MetaNetX MNXR95927

67. Beta-alanine transport in via proton symport (periplasm) (BALAt2pp)
   Beta-Alanine [periplasm] + H+ [periplasm] -> Beta-Alanine [cytosol] + H+ [cytosol]
   Genes: ECSE_4514
   Rhea 29460, 29459; MetaNetX MNXR96212

68. L-Cysteinylglycine (Cys-Gly) transport via ABC system (periplasm) (CGLYabcpp)
   ATP [cytosol] + Cys Gly [periplasm] + H2O [cytosol] -> ADP [cytosol] + Cys Gly [cytosol] + H+ [cytosol] + Phosphate [cytosol]
   Genes: ECSE_3817 and ECSE_3816 and ECSE_3815 and ECSE_3814 and ECSE_3813
   MetaNetX MNXR96656

69. Choline transport via ABC system (periplasm) (CHLabcpp)
   ATP [cytosol] + Choline [periplasm] + H2O [cytosol] -> ADP [cytosol] + Choline [cytosol] + H+ [cytosol] + Phosphate [cytosol]
   Genes: ECSE_2396 and ECSE_2397 and ECSE_2398 and ECSE_2399
   Rhea 38715, 38718; MetaNetX MNXR96691

70. Choline transport via proton symport (periplasm) (CHLt2pp)
   Choline [periplasm] + H+ [periplasm] -> Choline [cytosol] + H+ [cytosol]
   Genes: ECSE_0335 or ECSE_1975
   Rhea 28843, 28845; MetaNetX MNXR96692

71. Biotin transport via proton symport (periplasm) (BTNt2ipp)
   Biotin [periplasm] + H+ [periplasm] -> Biotin [cytosol] + H+ [cytosol]
   MetaNetX MNXR96334

72. Chitobiose transport via PEP:Pyr PTS (periplasm) (CHTBSptspp)
   N,N'-diacetylchitobiose [periplasm] + Phosphoenolpyruvate [cytosol] -> Diacetylchitobiose-6-phosphate [cytosol] + Pyruvate [cytosol]
   Genes: ECSE_2707
   MetaNetX MNXR138170

73. Butanesulfonate transport via ABC system (periplasm) (BUTSO3abcpp)
   ATP [cytosol] + Butanesulfonate [periplasm] + H2O [cytosol] -> ADP [cytosol] + Butanesulfonate [cytosol] + H+ [cytosol] + Phosphate [cytosol]
   Genes: (ECSE_0997 and ECSE_0994 and ECSE_0995) or (ECSE_0387 and ECSE_0388 and ECSE_0389)
   MetaNetX MNXR96350

74. Cobinamide transport via ABC system (uptake, periplasm) (CBIuabcpp), EC 3.6.3.33
   ATP [cytosol] + Cobinamide [periplasm] + H2O [cytosol] -> ADP [cytosol] + Cobinamide [cytosol] + H+ [cytosol] + Phosphate [cytosol]
   Genes: ECSE_1836 and ECSE_1834 and ECSE_0159
   MetaNetX MNXR96467

75. Cob(1)alamin transport via ABC system (periplasm) (CBL1abcpp), EC 3.6.3.33
   ATP [cytosol] + Cob(I)alamin [periplasm] + H2O [cytosol] -> ADP [cytosol] + Cob(I)alamin [cytosol] + H+ [cytosol] + Phosphate [cytosol]
   Genes: ECSE_1836 and ECSE_1834 and ECSE_0159
   MetaNetX MNXR96471

76. CO2 transporter via diffusion (periplasm) (CO2tpp)
   CO2 [periplasm] <-> CO2 [cytosol]
   Genes: none (spontaneous)
   MetaNetX MNXR96810

77. Coprogen transport via ABC system (periplasm) (CPGNabcpp)
   ATP [cytosol] + Coprogen [periplasm] + H2O [cytosol] -> ADP [cytosol] + Coprogen [cytosol] + H+ [cytosol] + Phosphate [cytosol]
   Genes: ECSE_0154 and ECSE_0152 and ECSE_0153
   MetaNetX MNXR96873

78. Cytidine transport in via proton symport (periplasm) (CYTDt2pp_copy1)
   Cytidine [periplasm] + H+ [periplasm] -> Cytidine [cytosol] + H+ [cytosol]
   Genes: ECSE_2689 or ECSE_3233
   Rhea 29986, 29984; MetaNetX MNXR97044

79. Cytidine transport in via proton symport (periplasm) (CYTDt2pp_copy2)
   Cytidine [periplasm] + H+ [periplasm] <-> Cytidine [cytosol] + H+ [cytosol]
   Genes: ECSE_2696
   Rhea 29986, 29984; MetaNetX MNXR97044

80. D-lactate transport via proton symport (periplasm) (D_LACt2pp)
   H+ [periplasm] + D-Lactate [periplasm] <-> H+ [cytosol] + D-Lactate [cytosol]
   Genes: ECSE_3252
   MetaNetX MNXR97838

81. Deoxyadenosine transport in via proton symport (periplasm) (DADNt2pp)
   Deoxyadenosine [periplasm] + H+ [periplasm] -> Deoxyadenosine [cytosol] + H+ [cytosol]
   Genes: ECSE_3233 or ECSE_2689
   Rhea 29982, 29979; MetaNetX MNXR97080

82. L-carnitine transport via ABC system (periplasm) (CRNabcpp)
   ATP [cytosol] + L-Carnitine [periplasm] + H2O [cytosol] -> ADP [cytosol] + L-Carnitine [cytosol] + H+ [cytosol] + Phosphate [cytosol]
   Genes: ECSE_2930 and ECSE_2931 and ECSE_2932
   Rhea 38719, 38722; MetaNetX MNXR96905

83. L-carnitine outward transport (H+ antiport) (CRNt2rpp)
   L-Carnitine [periplasm] + H+ [periplasm] <-> L-Carnitine [cytosol] + H+ [cytosol]
   Genes: ECSE_4409
   MetaNetX MNXR96907

84. Carnitine/butyrobetaine antiporter (periplasm) (CRNt7pp)
   L-Carnitine [periplasm] + Gamma-butyrobetaine [cytosol] -> L-Carnitine [cytosol] + Gamma-butyrobetaine [periplasm]
   Genes: ECSE_0041
   Rhea 29427, 29430; MetaNetX MNXR96908

85. Cytosine transport in via proton symport (periplasm) (CSNt2pp)
   Cytosine [periplasm] + H+ [periplasm] -> Cytosine [cytosol] + H+ [cytosol]
   Genes: ECSE_0361
   Rhea 29937, 29935; MetaNetX MNXR96929

86. Crotonobetaine transport via ABC system (periplasm) (CTBTabcpp)
   ATP [cytosol] + Crotonobetaine [periplasm] + H2O [cytosol] -> ADP [cytosol] + Crotonobetaine [cytosol] + H+ [cytosol] + Phosphate [cytosol]
   Genes: ECSE_2930 and ECSE_2931 and ECSE_2932
   MetaNetX MNXR96938

87. Cronobetaine outward transport (H+ antiport) (CTBTt2rpp)
   Crotonobetaine [periplasm] + H+ [periplasm] <-> Crotonobetaine [cytosol] + H+ [cytosol]
   Genes: ECSE_4409
   MetaNetX MNXR96939

88. D-alanine transport in via proton symport (periplasm) (DALAt2pp)
   D-Alanine [periplasm] + H+ [periplasm] -> D-Alanine [cytosol] + H+ [cytosol]
   Genes: ECSE_4514
   Rhea 28903, 28904; MetaNetX MNXR97135

89. M-diaminopimelic acid ABC transport (periplasm) (DAPabcpp)
   Meso-2,6-Diaminoheptanedioate [periplasm] + ATP [cytosol] + H2O [cytosol] -> Meso-2,6-Diaminoheptanedioate [cytosol] + ADP [cytosol] + H+ [cytosol] + Phosphate [cytosol]
   MetaNetX MNXR97146

90. Deoxyguanosine transport in via proton symport (periplasm) (DGSNt2pp)
   Deoxyguanosine [periplasm] + H+ [periplasm] -> Deoxyguanosine [cytosol] + H+ [cytosol]
   Genes: ECSE_3233
   MetaNetX MNXR97325

91. Cyanate transport via proton symport (periplasm) (CYNTt2pp)
   Cyanate [periplasm] + H+ [periplasm] -> Cyanate [cytosol] + H+ [cytosol]
   Genes: ECSE_0366
   Rhea 29233, 29232; MetaNetX MNXR96962

92. D-cysteine uptake via ABC system (periplasm) (CYSDabcpp)
   ATP [cytosol] + D-Cysteine [periplasm] + H2O [cytosol] -> ADP [cytosol] + D-Cysteine [cytosol] + H+ [cytosol] + Phosphate [cytosol]
   MetaNetX MNXR96996

93. Deoxycytidine transport in via proton symport (periplasm) (DCYTt2pp)
   Deoxycytidine [periplasm] + H+ [periplasm] -> Deoxycytidine [cytosol] + H+ [cytosol]
   Genes: ECSE_2689 or ECSE_3233
   Rhea 29975, 29976; MetaNetX MNXR97209

94. 2-dehydro-3-deoxy-D-gluconate transport via proton symport, reversible (periplasm) (DDGLCNt2rpp)
   2-Dehydro-3-deoxy-D-gluconate [periplasm] + H+ [periplasm] <-> 2-Dehydro-3-deoxy-D-gluconate [cytosol] + H+ [cytosol]
   Genes: ECSE_4198
   Rhea 29945, 29943; MetaNetX MNXR138207

95. D-serine transport in via proton symport (periplasm) (DSERt2pp)
   H+ [periplasm] + D-Serine [periplasm] -> H+ [cytosol] + D-Serine [cytosol]
   Genes: ECSE_4514
   MetaNetX MNXR97798

96. Deoxyuridine transport in via proton symport (periplasm) (DURIt2pp)
   Deoxyuridine [periplasm] + H+ [periplasm] -> Deoxyuridine [cytosol] + H+ [cytosol]
   Genes: ECSE_3233 or ECSE_2689
   Rhea 29970, 29969; MetaNetX MNXR97820

97. Dihydroxyacetone transport via facilitated diffusion (periplasm) (DHAtpp)
   Dihydroxyacetone [periplasm] <-> Dihydroxyacetone [cytosol]
   MetaNetX MNXR97367

98. Ethanolamine transport in via proton symport (ETHAt2pp)
   Ethanolamine [periplasm] + H+ [periplasm] -> Ethanolamine [cytosol] + H+ [cytosol]
   MetaNetX MNXR97975

99. Ethanesulfonate transport via ABC system (periplasm) (ETHSO3abcpp)
   ATP [cytosol] + Ethanesulfonate [periplasm] + H2O [cytosol] -> ADP [cytosol] + Ethanesulfonate [cytosol] + H+ [cytosol] + Phosphate [cytosol]
   Genes: ECSE_0997 and ECSE_0994 and ECSE_0995
   MetaNetX MNXR97977

100. Ethanol reversible transport via diffusion (periplasm) (ETOHtrpp)
   Ethanol [periplasm] <-> Ethanol [cytosol]
   Genes: none (spontaneous)
   Rhea 35269, 35267; MetaNetX MNXR97980

101. Fructose-6-phosphate transport via phosphate antiport (periplasm) (F6Pt6_2pp)
   D-Fructose 6-phosphate [periplasm] + 2 Phosphate [cytosol] -> D-Fructose 6-phosphate [cytosol] + 2 Phosphate [periplasm]
   Genes: ECSE_3950
   MetaNetX MNXR99079

102. Formaldehyde transport via diffusion (periplasm) (FALDtpp)
   Formaldehyde [periplasm] <-> Formaldehyde [cytosol]
   Genes: none (spontaneous)
   MetaNetX MNXR99238

103. Fructoselysine transport via proton symport (periplasm) (FRULYSt2pp)
   Fructoselysine [periplasm] + H+ [periplasm] -> Fructoselysine [cytosol] + H+ [cytosol]
   Genes: ECSE_3632
   MetaNetX MNXR99656

104. D-fructuronate transport via proton symport, reversible (periplasm) (FRUURt2rpp)
   D-Fructuronate [periplasm] + H+ [periplasm] <-> D-Fructuronate [cytosol] + H+ [cytosol]
   Genes: ECSE_4594
   Rhea 28871, 28873; MetaNetX MNXR99658

105. Fructose transport via PEP:Pyr PTS (f6p generating) (periplasm) (FRUpts2pp)
   D-Fructose [periplasm] + Phosphoenolpyruvate [cytosol] -> D-Fructose 6-phosphate [cytosol] + Pyruvate [cytosol]
   Genes: ECSE_1991 and ECSE_1992 and ECSE_1993 and ECSE_2706 and ECSE_2707
   MetaNetX MNXR99662

106. D-fructose transport via PEP:Pyr PTS (periplasm) (FRUptspp)
   D-Fructose [periplasm] + Phosphoenolpyruvate [cytosol] -> D-Fructose 1-phosphate [cytosol] + Pyruvate [cytosol]
   Genes: ECSE_2435 and ECSE_2437 and ECSE_2706 and ECSE_2707
   MetaNetX MNXR99661

107. L-fucose transport via proton symport (periplasm) (FUCtpp)
   L-Fucose [periplasm] + H+ [periplasm] <-> L-Fucose [cytosol] + H+ [cytosol]
   Genes: ECSE_3061
   MetaNetX MNXR99703

108. Fumarate transport via proton symport (2 H) (periplasm) (FUMt2_2pp)
   Fumarate [periplasm] + 2 H+ [periplasm] -> Fumarate [cytosol] + 2 H+ [cytosol]
   Genes: ECSE_3797
   Rhea 29332, 29334; MetaNetX MNXR99711

109. Fumarate transport via proton symport (3 H) (periplasm) (FUMt2_3pp)
   Fumarate [periplasm] + 3 H+ [periplasm] -> Fumarate [cytosol] + 3 H+ [cytosol]
   Genes: ECSE_4437 or ECSE_4421 or ECSE_0689
   MetaNetX MNXR99712

110. Enterochelin transport (secretion) (FEENTERtpp)
   Enterochelin [cytosol] + H+ [periplasm] -> Enterochelin [periplasm] + H+ [cytosol]
   Genes: ECSE_0658
   Rhea 29435, 29438; MetaNetX MNXR99550

111. Sn-glycerol-3-phosphocholine transport via ABC system (periplasm) (G3PCabcpp)
   ATP [cytosol] + Sn-Glycero-3-phosphocholine [periplasm] + H2O [cytosol] -> ADP [cytosol] + Sn-Glycero-3-phosphocholine [cytosol] + H+ [cytosol] + Phosphate [cytosol]
   Genes: ECSE_3718 and ECSE_3719 and ECSE_3716 and ECSE_3717
   MetaNetX MNXR99873

112. Sn-glycerol-3-phosphoethanolamine transport via ABC system (periplasm) (G3PEabcpp)
   ATP [cytosol] + Sn-Glycero-3-phosphoethanolamine [periplasm] + H2O [cytosol] -> ADP [cytosol] + Sn-Glycero-3-phosphoethanolamine [cytosol] + H+ [cytosol] + Phosphate [cytosol]
   Genes: ECSE_3718 and ECSE_3719 and ECSE_3716 and ECSE_3717
   MetaNetX MNXR99883

113. Sn-glycerol-3-phosphoglycerol transport via ABC system (periplasm) (G3PGabcpp)
   ATP [cytosol] + Glycerophosphoglycerol [periplasm] + H2O [cytosol] -> ADP [cytosol] + Glycerophosphoglycerol [cytosol] + H+ [cytosol] + Phosphate [cytosol]
   Genes: ECSE_3718 and ECSE_3719 and ECSE_3716 and ECSE_3717
   MetaNetX MNXR99885

114. Sn-glycerol-3-phosphoethanolamine transport via ABC system (periplasm) (G3PIabcpp)
   ATP [cytosol] + Sn-Glycero-3-phospho-1-inositol [periplasm] + H2O [cytosol] -> ADP [cytosol] + Sn-Glycero-3-phospho-1-inositol [cytosol] + H+ [cytosol] + Phosphate [cytosol]
   Genes: ECSE_3718 and ECSE_3719 and ECSE_3716 and ECSE_3717
   MetaNetX MNXR99887